PDSS2
Organism: Homo sapiens
Identifier: Q86YH6
Protein name: All trans-polyprenyl-diphosphate synthase PDSS2

Regulation collected from pathway and interaction resources:
1. Signalling regulators without a cited paper, each activates PDSS2: PGAM5, RIPK3 [KEGG]
2. AR (Androgen receptor) regulates transcription of PDSS2 [HTRIdb; PMID 20610535]

Intercellular roles and location: intracellular